enabled by slc26a5 Drer
Organism: Danio rerio
Type: Gene Ontology causal activity model

Activities:
1. formate transmembrane transporter activity, enabled by slc26a5 [PMID 22399806]

Gene products: slc26a5